Relations of Homo sapiens SUPT16H in Comparative Toxicogenomics Database, through Pathway Commons
Gene-to-gene relations here were derived automatically, often by joining two papers through a shared chemical. They need not mean that one gene acts on the other.

SUPT16H has its expression controlled by NOG [PMID 27188386].
SUPT16H has its state changed by AQP7 [PMID 11972053, 32406909]; AQP9 [PMID 11972053, 19341753, 32406909]; AS3MT [PMID 28537708, 32406909]; CTSL [PMID 23968587, 32406909]; GSTO1 [PMID 16930657, 32406909]; PNP [PMID 12928150, 19248796, 32406909]; SLCO1B1 [PMID 16479312, 32406909].
SUPT16H is affected by 1-chloro-2,4-dinitrobenzene; 2,2',4,4'-Tetrabromodiphenyl ether [PMID 31675489]; 2,4,6-tribromophenol [PMID 31675489]; 2,4-dibromophenyl 2,4,6-tribromophenyl ether [PMID 31675489]; 3,3',5,5'-tetrabromobisphenol A [PMID 31675489]; Bisphenol B [PMID 34186270]; Enterolactone [PMID 19167446]; FR900359 [PMID 37730182]; N(alpha)-methyl-L-tryptophan [PMID 31054353]; Resveratrol [PMID 23557933]; all-trans-retinoic acid [PMID 33167477]; aristolochic acid A [PMID 33212167]; arsenite(3-) [PMID 32406909]; benzo[a]pyrene [PMID 17879257, 21632981, 27901495, 32234424]; bisphenol A [PMID 21786754, 30903817, 31675489, 34186270, 37567409]; bisphenol F [PMID 34186270]; chloropicrin [PMID 26352163]; cobalt dichloride [PMID 19376846]; coumarin [PMID 35688186]; coumestrol [PMID 19167446]; cyclosporin A [PMID 21632981, 25562108]; decabromodiphenyl ether [PMID 31675489]; dorsomorphin [PMID 27188386]; doxorubicin [PMID 29803840]; geldanamycin [PMID 26705709].
SUPT16H is affected by geraniol [PMID 27683099]; ivermectin [PMID 32959892]; mercury dichloride [PMID 27188386]; methylmercury chloride [PMID 26272509]; methylparaben [PMID 31745603]; perfluorohexanesulfonic acid [PMID 25812627]; perfluorononanoic acid [PMID 25812627]; perfluorooctane-1-sulfonic acid [PMID 25812627]; perfluorooctanoic acid [PMID 25812627, 26879310]; ribonucleotide; thimerosal [PMID 27188386]; titanium dioxide [PMID 30910687]; trichostatin A [PMID 26272509, 27188386]; vorinostat [PMID 27188386].
SUPT16H is in a complex with G3BP1.